Reaction: (R)-3-hydroxybutanoate (MNXM1104965) [side 1] + acetate (MNXM26) [side 2] = (R)-3-hydroxybutanoate (MNXM1104965) [side 2] + acetate (MNXM26) [side 1]
Mass and charge balanced. Transport between compartments.
Compounds:
- (R)-3-hydroxybutanoate (MNXM1104965; chebi:10983), C4H7O3, charge -1, SMILES C[C@@H](O)CC(=O)[O-]
- acetate (MNXM26; chebi:30089), C2H3O2, charge -1, SMILES CC(=O)[O-]

The same reaction in each source database:
- BiGG: Acetate [cytosol] + (R)-3-Hydroxybutanoate [extracellular] = Acetate [extracellular] + (R)-3-Hydroxybutanoate [cytosol]
- VMH: Acetate [extracellular] + (R)-3-hydroxybutyrate [cytosol] => Acetate [cytosol] + (R)-3-hydroxybutyrate [extracellular]

Names: Major Facilitator(MFS)
EC numbers: 2.A.1.13.1
Source identifiers: BiGG r2115, VMH r2115
MetaNetX MNXR106017
